Automatic matches of the figure's words to Homo sapiens gene names (unchecked): SLC7A11, SLC2A1

Caption: See for detailed description. PPP: pentose phosphate pathway; GLUT: glucose transporter.
Paper: Cystine transporter regulation of pentose phosphate pathway dependency and disulfide stress exposes a targetable metabolic vulnerability in cancer. Xiaoguang Liu, et al. Nat Cell Biol. ;22(4):476-486. PMC7194135, F8
Pathway figure: Cystine transporter regulation of pentose phosphate pathway dependency and disulfide stress exposes a targetable metabolic vulnerability in cancer
